MNXR123382: [50S ribosomal protein L16]-arginine 3-hydroxylase

Reaction: 2-oxoglutarate + a [50S ribosomal subunit protein L16]-L-arginine81 + O2 = CO2 + (3R)-3-hydroxy-L-arginine residue + succinate
Mass and charge balanced.
Compounds:
- 2-oxoglutarate (MNXM1368744; chebi:16810), C5H4O5, charge -2, SMILES O=C([O-])CCC(=O)C(=O)[O-]
- a [50S ribosomal subunit protein L16]-L-arginine81 (MNXM148726; metacycM:50S-Ribosomal-subunit-protein-L16-Arg), C6H13N4O*2, charge 1, SMILES [*]N[C@@H](CCCNC(=N)[NH3+])C([*])=O
- O2 (MNXM735438; chebi:15379), O2, charge 0, SMILES O=O
- CO2 (MNXM13; chebi:16526), CO2, charge 0, SMILES O=C=O
- (3R)-3-hydroxy-L-arginine residue (MNXM146685; chebi:78294), C6H13N4O2*2, charge 1, SMILES [*]N[C@H](C([*])=O)[C@H](O)CCNC(N)=[NH2+]
- succinate (MNXM25; chebi:30031), C4H4O4, charge -2, SMILES O=C([O-])CCC(=O)[O-]
EC numbers: 1.14.11.47 ([50S ribosomal protein L16]-arginine 3-hydroxylase)

The same reaction in each source database:
- MetaCyc RXN0-7090: a [50S ribosomal subunit protein L16]-L-arginine81 + 2-oxoglutarate + dioxygen => a [50S ribosomal subunit protein L16]-(3R)-3-hydroxy-L-arginine81 + succinate + CO2
